glucosylglycerate hydrolase
KEGG ortholog K23086
Symbol: ggH
EC: 3.2.1.208

## Reactions catalysed
* 2-O-(alpha-D-Glucopyranosyl)-D-glycerate + H2O <=> D-Glucose + D-Glycerate (R12250)
